Category: Aphasia, Post-Traumatic
Organism: Homo sapiens
Source: DisGeNet, disease

Members (2):
- L1CAM, PLAT